Reaction: (9Z)-octadecenoyl-CoA (MNXM1364155) + a reduced flavin (MNXM728238) + O2 (MNXM735438) = (9Z)-18-hydroxyoctadecenoyl-CoA (MNXM145831) + an oxidized flavin (MNXM729100) + H2O (WATER)
Not balanced or not checked.
Compounds:
- (9Z)-octadecenoyl-CoA (MNXM1364155; chebi:57387), C39H64N7O17P3S, charge -4, SMILES CCCCCCCC/C=C\CCCCCCCC(=O)SCCNC(=O)CCNC(=O)[C@H](O)C(C)(C)COP(=O)([O-])OP(=O)([O-])OC[C@H]1O[C@@H](N2C=NC3=C2N=CN=C3N)[C@H](O)[C@@H]1OP(=O)([O-])[O-]
- a reduced flavin (MNXM728238; chebi:62787), C12H11N4O2*, charge 0, SMILES [*]N1C2=CC(C)=C(C)C=C2NC2=C1NC(=O)NC2=O
- O2 (MNXM735438; chebi:15379), O2, charge 0, SMILES O=O
- (9Z)-18-hydroxyoctadecenoyl-CoA (MNXM145831; chebi:86044), C39H64N7O18P3S, charge -4, SMILES CC(C)(COP(=O)([O-])OP(=O)([O-])OC[C@H]1O[C@@H](N2C=NC3=C2N=CN=C3N)[C@H](O)[C@@H]1OP(=O)([O-])[O-])[C@@H](O)C(=O)NCCC(=O)NCCSC(=O)CCCCCCC/C=C\CCCCCCCCO
- an oxidized flavin (MNXM729100; chebi:60531), C12H8N4O2*, charge -1, SMILES [*]N1C2=CC(C)=C(C)C=C2N=C2C(=O)[N-]C(=O)N=C21
- H2O (WATER; mnx:WATER), H2O, charge 0, SMILES [H]O[H]

The same reaction in each source database:
- MetaCyc: oleoyl-CoA + a reduced [NADPH-hemoprotein reductase] + dioxygen => 18-hydroxyoleoyl-CoA + an oxidized [NADPH-hemoprotein reductase] + H2O

Names: oleate omega-hydroxylase; long-chain acyl-CoA omega-monooxygenase
EC numbers: 1.14.14.129 (long-chain acyl-CoA omega-monooxygenase)
Source identifiers: MetaCyc RXN-1063
MetaNetX MNXR150968
